Tolbutamide Action Pathway (SMP0126155, PW127737)

Organism: Homo sapiens
Category: Metabolite Pathway / Drug Action

Description:
Tolbutamide is an oral antihyperglycemic agent from the sulfonylurea drug class. This drug is used to treat hyperglycemia in patients with type 2 diabetes mellitus (non-insulin-dependent diabetes mellitus (NIDDM)). It is structurally similar to acetohexamide, chlorpropamide, and tolazamide. Sulfonylureas lower blood glucose in patients with NIDDM by directly stimulating the acute release of insulin from beta cells of pancreatic islet tissue. Sulfonylureas inhibit the ATP-potassium channels by linking with the subunit called the ATP-binding cassette sub-family C member 8 on the beta cell membrane and potassium efflux. This binding results in the depolarization of the cell. In consequence, it causes an influx of calcium ions thus releasing the insulin-containing granules by exocytosis. This drug is also an inhibitor of the ATP-sensitive inward rectifier potassium channel 1 presents in the kidney. Its pharmacological action is still unknown. Tolbutamide is administered as an oral tablet.

Proteins:
ATP-binding cassette sub-family C member 8 (ABCC8, Q09428); Voltage-dependent P/Q-type calcium channel subunit alpha-1A (CACNA1A, O00555); Voltage-dependent L-type calcium channel subunit beta-1 (CACNB1, Q02641); Voltage-dependent calcium channel subunit alpha-2/delta-2 (CACNA2D2, Q9NY47); Solute carrier family 2, facilitated glucose transporter member 2 (SLC2A2, P11168); Insulin (INS, P01308)

Compounds and other labels in the diagram:
Adenosine triphosphate; Calcium; Conformational Change; D-Glucose; Glucose; Insulin; Potassium; Tolbutamide

References:
PMID 29126136, PMID 19515014, PMID 11226127, PMID 10455193, PMID 21671119, PMID 16554811, PMID 7716548, PMID 11176968, PMID 10049321, PMID 8898206, PMID 1385409, PMID 1309651, PMID 7916667, PMID 9880589, PMID 10766861, PMID 10762351, PMID 3399500